NCOA3, nuclear receptor coactivator 3 (Macaca mulatta)

Lipid-related gene in the LIPID MAPS Proteome Database (LMP014401). Gene ID 705431. UniProt F7GY69.

Alternate names: nuclear receptor coactivator 3;
Map Location: chromosome:10
Similarity: Contains 1 basic helix-loop-helix (bHLH) domain.
Similarity: Contains bHLH (basic helix-loop-helix) domain.
KEGG pathways: Thyroid hormone signaling pathway
GO function: histone acetyltransferase activity (IEA); ligand-dependent nuclear receptor transcription coactivator activity (IEA); signal transducer activity (IEA)
GO process: regulation of transcription, DNA-templated (IEA); transcription, DNA-templated (IEA)
GO component: nucleus (IEA)
Domains: Domain of unknown function DUF1518; Myc-type, basic helix-loop-helix (bHLH) domain; Nuclear receptor coactivator; Nuclear receptor coactivator 3; Nuclear receptor coactivator Src-1; Nuclear receptor coactivator, Ncoa-type, interlocking; Nuclear receptor coactivator, interlocking; PAS domain; PAS_fold; Steroid receptor coactivator